Pathway figure: Action of PAC-1 combination therapy with clinically approved kinase inhibitors examined in this work
Paper: Overcoming Resistance to Targeted Anticancer Therapies through Small-Molecule Mediated MEK Degradation. Jessie Peh, et al. Cell Chem Biol. 2018 Aug 16;25(8):996-1005.e4. PMC6097934, Figure 5

Caption: Proposed mechanism of action of PAC-1 combination therapy with clinically approved kinase inhibitors examined in this work. Shown kinase inhibitors target key oncogenic driver kinases, leading to transient inhibition of signaling through MEK. Of critical importance is the ability of PAC-1 treatment to induce cleavage of MEK kinases. This MEK cleavage, in conjunction with upstream pathway inhibition, potently abolishes ERK phosphorylation and hinders pro-survival and proliferation signaling.
